Updated biosynthetic pathway of 1
Tandem Prenyltransferases Catalyze Isoprenoid Elongation and Complexity Generation in Biosynthesis of Quinolone Alkaloids. Yi Zou, et al. J Am Chem Soc. ;137(15):4980-4983. PMC4610815, F5
